Htra4 mouse PMID:26353049
GO-CAM causal activity model. Organism: Mus musculus.

Activities:
1. activity of Htra4 [direct assay: PMID 26353049]
   occurs in: heart [PMID 26353049]
2. activity of Htra4 [direct assay: PMID 26353049]
   occurs in: placenta [PMID 26353049]

Gene products: Htra4